Ortholog: lysophospholipase II
KEGG ortholog K06130
Symbol: LYPLA2
EC: 3.1.1.5

## Reactions catalysed
* 2-Acyl-sn-glycero-3-phosphocholine + H2O <=> sn-Glycero-3-phosphocholine + Fatty acid (R02747)
* 2-Acyl-sn-glycero-3-phosphoethanolamine + H2O <=> Fatty acid + sn-Glycero-3-phosphoethanolamine (R03417)

## Pathways
* Glycerophospholipid metabolism (map00564)

## Functional classification
* Enzymes > 3. Hydrolases > 3.1  Acting on ester bonds > 3.1.1  Carboxylic-ester hydrolases > 3.1.1.5  lysophospholipase

## Genes in model organisms
* Homo sapiens (human): LYPLA2
* Mus musculus (house mouse): Lypla2
* Drosophila melanogaster (fruit fly): Apt1
* Caenorhabditis elegans (nematode): ath-1
* Arabidopsis thaliana (thale cress): AT3G15650, AT5G20060
* Rattus norvegicus (rat): Lypla2
* Danio rerio (zebrafish): lypla2
* Schizosaccharomyces pombe (fission yeast): SPOM_SPAC8E11.04C
* Oryza sativa japonica (Japanese rice): 4327131, 4335072, OsJ_16562, 9269686

## References
* Toyoda T et al. Sequence, expression in Escherichia coli, and characterization of lysophospholipase II. Biochim Biophys Acta 1437:182-93 (1999) doi:10.1016/s1388-1981(99)00007-4
